Sulfoacetyl-CoA (cpd20933) in ModelSEED biochemistry

formula C23H33N7O20P3S2, charge -5, mass 889.0; SMILES CC(C)(COP(=O)([O-])OP(=O)([O-])OC[C@H]1O[C@@H](n2cnc3c(N)ncnc32)[C@H](O)[C@@H]1OP(=O)([O-])[O-])[C@@H](O)C(=O)NCCC(=O)NCCSC(=O)CS(=O)(=O)[O-]; InChIKey LFBBBBRKKCUFRH-GRFIIANRSA-I

Synonyms: 3'-phosphonatoadenosine 5'-(3-{(3R)-3-hydroxy-2,2-dimethyl-4-[(3-{[2-(sulfonatoacetylsulfanyl)ethyl]amino}-3-oxopropyl)amino]-4-oxobutyl} diphosphate); sulfoacetyl-CoA pentaanion; sulfoacetyl-CoA(5-); sulfoacetyl-coenzyme-A; sulfoacetyl-coenzyme-A pentaanion

KEGG C19685; MetaCyc CPD-12645; ChEBI 61994

Formed in:
- NADP + CoA + Sulfoacetaldehyde <=> NADPH + H+ + Sulfoacetyl-CoA (rxn16401, EC 1.2.1.81)
- ATP + CoA + Sulfoacetate <=> PPi + AMP + Sulfoacetyl-CoA (rxn22042, EC 6.2.1.-)